EC 1.10.3.2: laccase (BRENDA) (part 13 of 24)
Reaction: 4 benzenediol +

Protein in Trametes cinnabarina: Q9UVQ2 [Sigoillot 2004, Camarero 2012]; studied in [BRENDA reference 763986]
Substrates and products in Trametes cinnabarina: 2,2'-azinobis(3-ethylbenzothiazoline-6-sulfonic acid) + O2 -> ? + H2O [Sigoillot 2004]; 2,2'-azino-bis(3-ethylbenzthiazoline-6-sulfonic acid) + O2 -> ? [Camarero 2012]; 2,6-dimethoxyphenol + O2 -> ? [Camarero 2012]; broad substrate specificity [Camarero 2012]; sinapic acid + O2 -> ? [Camarero 2012]
Metals and ions in Trametes cinnabarina: copper (two paramagnetic copper centers per protein molecule) [Sigoillot 2004]; copper (multicopper enzyme) [BRENDA reference 763986]
KM in Trametes cinnabarina: 0.041 mM for 2,2'-azinobis(3-ethylbenzothiazoline-6-sulfonic acid) (pH 4.5, 65°C) [Sigoillot 2004]; kinetics of mutant enzymes, overview [Camarero 2012]; 0.013 mM for Sinapic acid (recombinant wild-type enzyme, pH 5.0, temperature not specified in the publication) [Camarero 2012]; 0.027 mM for 2,6-dimethoxyphenol (recombinant wild-type enzyme, pH 5.0, temperature not specified in the publication) [Camarero 2012]; 0.028 mM for 2,2'-azino-bis(3-ethylbenzthiazoline-6-sulfonic acid) (recombinant wild-type enzyme, pH 3.0, temperature not specified in the publication) [Camarero 2012]; 0.035 mM for 2,2'-azino-bis(3-ethylbenzthiazoline-6-sulfonic acid) (recombinant wild-type enzyme, pH 5.0, temperature not specified in the publication) [Camarero 2012]; 0.085 mM for Sinapic acid (recombinant wild-type enzyme, pH 3.0, temperature not specified in the publication) [Camarero 2012]; 0.324 mM for 2,6-dimethoxyphenol (recombinant wild-type enzyme, pH 3.0, temperature not specified in the publication) [Camarero 2012]
kcat in Trametes cinnabarina: 272 s-1 for 2,2'-azinobis(3-ethylbenzothiazoline-6-sulfonic acid) (pH 4.5, 65°C) [Sigoillot 2004]; 16.3 s-1 for 2,6-dimethoxyphenol (recombinant wild-type enzyme, pH 5.0, temperature not specified in the publication) [Camarero 2012]; 21.6 s-1 for Sinapic acid (recombinant wild-type enzyme, pH 5.0, temperature not specified in the publication) [Camarero 2012]; 26.4 s-1 for 2,6-dimethoxyphenol (recombinant wild-type enzyme, pH 3.0, temperature not specified in the publication) [Camarero 2012]; 38 s-1 for 2,2'-azino-bis(3-ethylbenzthiazoline-6-sulfonic acid) (recombinant wild-type enzyme, pH 5.0, temperature not specified in the publication) [Camarero 2012]; 52.8 s-1 for Sinapic acid (recombinant wild-type enzyme, pH 3.0, temperature not specified in the publication) [Camarero 2012]; 144.6 s-1 for 2,2'-azino-bis(3-ethylbenzthiazoline-6-sulfonic acid) (recombinant wild-type enzyme, pH 3.0, temperature not specified in the publication) [Camarero 2012]
kcat/KM in Trametes cinnabarina: 81 mM-1 s-1 for 2,6-dimethoxyphenol (recombinant wild-type enzyme, pH 3.0, temperature not specified in the publication) [Camarero 2012]; 581 mM-1 s-1 for 2,6-dimethoxyphenol (recombinant wild-type enzyme, pH 5.0, temperature not specified in the publication) [Camarero 2012]; 621 mM-1 s-1 for Sinapic acid (recombinant wild-type enzyme, pH 3.0, temperature not specified in the publication) [Camarero 2012]; 1085 mM-1 s-1 for 2,2'-azino-bis(3-ethylbenzthiazoline-6-sulfonic acid) (recombinant wild-type enzyme, pH 5.0, temperature not specified in the publication) [Camarero 2012]; 1662 mM-1 s-1 for Sinapic acid (recombinant wild-type enzyme, pH 5.0, temperature not specified in the publication) [Camarero 2012]; 5164 mM-1 s-1 for 2,2'-azino-bis(3-ethylbenzthiazoline-6-sulfonic acid) (recombinant wild-type enzyme, pH 3.0, temperature not specified in the publication) [Camarero 2012]
Specific activity in Trametes cinnabarina: 234 µmol/min/mg (pH 4.5, 65°C) [Sigoillot 2004]
Function in Trametes cinnabarina: physiological function (plant, bacterial, and insect laccases have a polymerizing role in nature, implicated in biosynthesis of lignin, melanin formation, and cuticle hardening, respectively. On the other hand, fungal laccases carry out both polymerizing (melanin synthesis and fruit body formation) as well as depolymerizing roles (lignin degradation)) [BRENDA reference 763986]
Post-translational modification in Trametes cinnabarina: proteolytic modification [Sigoillot 2004]
Variants in Trametes cinnabarina: A240P (site-directed mutagenesis) [Camarero 2012]; D341N (site-directed mutagenesis the D3 domain coil, surface, the mutant shows H bonding with surrounding residue N340 in contrast to the wild-type enzyme) [Camarero 2012]; replacement of the native PcL signal peptide by the alpha-factor preproleader, and subjected to six rounds of evolution coupled to a multiscreening assay based on the oxidation of natural and synthetic redox mediators at more neutral pHs. The sequence encoding the evolved alpha-factor preproleader of 7A9 for secretion in Sacchaaromyces cerevisiae is replaced by the 24-amino-acid glucoamylase preprosequence from Aspergillus niger, under the Emericella nidulans gpd promoter and trpC terminator. Total laccase activity is enhanced 8000fold, the evolved alpha-factor preproleader improves secretion levels 40fold, and several mutations in mature laccase provide a 13.7fold increase in kcat. While the pH activity profile is shifted to more neutral values, the thermostability and the broad substrate specificity of PcL are retained. Mutational effect on laccase secretion, overview [Camarero 2012]
Subunits in Trametes cinnabarina: x * 70000, SDS-PAGE [Sigoillot 2004]
Molecular weight in Trametes cinnabarina: 70000 Da (x * 70000, SDS-PAGE) [Sigoillot 2004]
pH optimum in Trametes cinnabarina: 4.5 [Sigoillot 2004]; 2 (wild-type enzyme with substrate 2,2'-azino-bis(3-ethylbenzthiazoline-6-sulfonic acid)) [Camarero 2012]; 3 (wild-type enzyme with substrate 2,6-dimethoxyphenol) [Camarero 2012]; 3-5 (mutant optima shift from the wild-type enzyme, overview) [Camarero 2012]
Temperature optimum in Trametes cinnabarina: 65 °C [Sigoillot 2004]
pI in Trametes cinnabarina: 3.5 (isoelectric focusing) [Sigoillot 2004]
Cloning in Trametes cinnabarina: functional enzyme expression in Saccharomyces cerevisiae, expression of engineered mutant enzymes in Aspergillus niger, the evolved variants are highly [Camarero 2012]
Purification in Trametes cinnabarina: recombinant wild-type and mutant enzymes from Saccharomyces cerevisiae by tangential ultrafiltration, dialysis, pressure ultrafiltration, anion exchange chromatography, and gel filtration [Camarero 2012]
Application in Trametes cinnabarina: industry (laccases can be considered as one of the most important biocatalyst which can be exploited for divergent industrial applications viz. paper pulp bleaching, fiber modification, dye decolorization, bioremediation as well as organic synthesis) [BRENDA reference 763986]; synthesis (the enzyme from Pycnoporus cinnabarinus synthesizes 1. benzofuropyroles, which are potent pharmaceutical agents, 2. the pharmaceutical agent 6,7-dihydroxy-2,2-dimethyl-1,3,9-trioxa-fluoren-4-one) [BRENDA reference 763986]
Names used in Trametes cinnabarina: PCL [Camarero 2012]

Protein in Kitasatospora aureofaciens: studied in [Niladevi 2008, Guan 2018]
Substrates and products in Kitasatospora aureofaciens: 1,8-diaminonaphthalene + O2 -> ? [Niladevi 2008]; 2,2'-azino-bis(3-ethylbenzthiazoline-6-sulfonic acid) + O2 -> ? [Niladevi 2008]; 2,6-dimethoxyphenol + O2 -> ? [Niladevi 2008]; catechol + O2 -> ? [Niladevi 2008]; dopa + O2 -> ? [Niladevi 2008]; ferulic acid + O2 -> ? [Niladevi 2008]; gallic acid + O2 -> ? [Niladevi 2008]; guaiacol + O2 -> ? [Niladevi 2008]; substrate specificity, no activity with L-tyrosine, overview [Niladevi 2008]; pyrogallol + O2 -> ? [Niladevi 2008]; resorcinol + O2 -> ? [Niladevi 2008]; syringaldazine + O2 -> ? [Niladevi 2008]; tannic acid + O2 -> ? [Niladevi 2008]; vanillic acid + O2 -> ? [Niladevi 2008]
Metals and ions in Kitasatospora aureofaciens: Cu2+ (activates, 148% at 2 mM) [Niladevi 2008]; Fe2+ (activates, 204% at 2 mM) [Niladevi 2008]; Mg2+ (activates, 137% at 2 mM) [Niladevi 2008]; the enzyme activity is not affected by Ca2+ at 2 mM, and by NaCl up to 1.2 M [Niladevi 2008]; Zn2+ (activates, 146% at 2 mM) [Niladevi 2008]; copper (multicopper enzyme) [Guan 2018]
Inhibitors (-) in Kitasatospora aureofaciens: Cd2+ (21% inhibition at 1 mM) [Niladevi 2008]; Co2+ (29% inhibition at 1 mM) [Niladevi 2008]; DTT (complete inhibition at 0.1 mM) [Niladevi 2008]; EDTA (87% inhibition at 1 mM, complete inhibition at 2 mM) [Niladevi 2008]; Hg2+ (14% inhibition at 1 mM) [Niladevi 2008]; kojic acid (47% inhibition at 1 mM) [Niladevi 2008]; L-cysteine (89% inhibition at 0.1 mM, complete inhibition at 1 mM) [Niladevi 2008]; Mn2+ (22% inhibition at 1 mM) [Niladevi 2008]; NaN3 (complete inhibition at 0.1 mM) [Niladevi 2008]; Ni2+ (32% inhibition at 1 mM) [Niladevi 2008]; thioglycolic acid (93% inhibition at 0.1 mM, complete inhibition at 1 mM) [Niladevi 2008]; Thiourea (73% inhibition at 5 mM) [Niladevi 2008]
Specific activity in Kitasatospora aureofaciens: 21.6 µmol/min/mg (purified enzyme) [Niladevi 2008]
Subunits in Kitasatospora aureofaciens: dimer (2 * 43000, SDS-PAGE) [Niladevi 2008]
Molecular weight in Kitasatospora aureofaciens: 43000 Da (2 * 43000, SDS-PAGE) [Niladevi 2008]; 70000-75000 Da (gel filtration) [Niladevi 2008]
pH optimum in Kitasatospora aureofaciens: 8.5 [Niladevi 2008]
pH range in Kitasatospora aureofaciens: 4-10 (activity range, 60-65% of maximal activity at pH 4.0 and pH 10.0, profile, overview) [Niladevi 2008]
Temperature optimum in Kitasatospora aureofaciens: 45 °C [Niladevi 2008]
Temperature range in Kitasatospora aureofaciens: 25-60 °C (40% of maximal activity at 25°C, maximal activity at 45°C, 90% of maximal activity at 50°C, 85% of maximal activity at 55°C, and 69% at 60°C) [Niladevi 2008]
pI in Kitasatospora aureofaciens: 7.9 (isoelectric focussing) [Niladevi 2008]
pH stability in Kitasatospora aureofaciens: 2-10 (purified enzyme, 90 min, stable at pH 6.5-9.5, 20% remaining activity at pH 2.0, 65% remaining activity at pH 4.0 and pH 10.0) [Niladevi 2008]
Thermal stability in Kitasatospora aureofaciens: 20-50 °C (purified enzyme, 90 min, completely stable) [Niladevi 2008]; 60 °C (purified enzyme, 90 min, 65% remaining activity) [Niladevi 2008]
Purification in Kitasatospora aureofaciens: native enzyme 12.1fold to homogeneity by anion exchange chromatography and gel filtration [Niladevi 2008]
Names used in Kitasatospora aureofaciens: the enzyme is a typical blue laccase [Niladevi 2008]; Benzenediol:oxygen oxidoreductase [Guan 2018]

Protein in Trametes pubescens: studied in [Galhaup 2002]; i.e. Coriolus pubescens, strain BCB 923-2, two isozymes LAC1 and LAC2 [Shleev 2007]; collected from Chebaling Nature Reserve of Guangdong Province in China [Si 2013]
Substrates and products in Trametes pubescens: 2,2'-azinobis(3-ethylbenzothiazoline-6-sulfonic acid) + O2 -> ? [Shleev 2007]; catechol + 1/2 O2 -> 1,2-benzoquinone + H2O [Shleev 2007]; guaiacol + O2 -> ? [Shleev 2007, Si 2013]; 2,2'-azino-bis(3-ethylbenzthiazoline-6-sulfonic acid) + O2 -> ? [Si 2013]; 2,6-dimethoxy phenol + O2 -> ? [Si 2013]; 4 catechol + O2 -> 4 1,2-benzoquinone + 2 H2O [Si 2013]; 4-hydroxy-3,5-dimethoxybenzaldehyde azine + O2 -> ? (i.e. syringaldazine) [Si 2013]; ferulic acid + O2 -> ? [Si 2013]; hydroquinone + O2 -> ? [Si 2013]; L-DOPA + O2 -> ? [Si 2013]; substrate specificity, overview. No activity with tyrosine. Dye decolorization capacity of an alkali-resistant and metal-tolerant laccase from Trametes pubescens, overview [Si 2013]; phenol + O2 -> ? [Si 2013]; pyrogallol + O2 -> ? [Si 2013]; veratryl alcohol + O2 -> ? [Si 2013]
Metals and ions in Trametes pubescens: Cu2+ (a multicopper enzyme, redox potential determination of the different copper ions of the different isozymes, overview) [Shleev 2007]; Cu2+ (activates slightly at 1 mM) [Si 2013]; the laccase is highly metal-tolerant. No or poor effects by Mn2+, Na+, Zn2+, Mg2+, Ca2+, K+, Fe2+, and Fe3+ [Si 2013]
Inhibitors (-) in Trametes pubescens: Al3+ (11.6% inhibition at 1 mM) [Si 2013]; Ba2+ (10% inhibition at 1 mM) [Si 2013]; dithiothreitol [Si 2013]; EDTA [Si 2013]; L-cysteine [Si 2013]; Sodium azide [Si 2013]
KM in Trametes pubescens: kinetics of isozymes, overview [Shleev 2007]
kcat/KM in Trametes pubescens: 8340 mM-1 s-1 for 2,2'-azino-bis(3-ethylbenzthiazoline-6-sulfonic acid) (pH 5.0, 50°C) [Si 2013]
Specific activity in Trametes pubescens: 18.54 µmol/min/mg (purified native extracellular enzyme, pH 5.0, 50°C) [Si 2013]
Localisation in Trametes pubescens: extracellular [Si 2013]
Source tissue in Trametes pubescens: culture filtrate [Galhaup 2002]; submerged cultivation [Shleev 2007]
Post-translational modification in Trametes pubescens: glycoprotein (sugar content 18%) [Galhaup 2002]
Subunits in Trametes pubescens: monomer (1 * 68000, SDS-PAGE) [Si 2013]
Molecular weight in Trametes pubescens: 65000 Da (gel filtration) [Galhaup 2002]; 68000 Da (1 * 68000, SDS-PAGE) [Si 2013]
pH optimum in Trametes pubescens: 3-4.5 (phenolic substrates) [Galhaup 2002]; 4.5 (assay at) [Shleev 2007]; 5 [Si 2013]
pH range in Trametes pubescens: pH-dependence of isozymes, overview [Shleev 2007]; 4.5-11 (activity range) [Si 2013]
Temperature optimum in Trametes pubescens: 22 °C (assay at room temperature) [Shleev 2007]; 50 °C [Si 2013]
pH stability in Trametes pubescens: 4.5-10 (the purified enzyme is highly stable over a broad range of pH values ranging from pH 4.5 to pH 10.0, maintaining 75% of its original activity after incubation at 25°C for 72 h, it is highly stable and resistant under alkaline conditions, with pH values ranging from pH 7.0 to pH 10.0) [Si 2013]
Cloning in Trametes pubescens: expression highly induced by copper [Galhaup 2002]
Purification in Trametes pubescens: native extracellular enzyme 16fold from cell-free supernatant by ammonium sulfate fractionation, PEG 20000 concentration, anion exchange chromatography, and gel filtration [Si 2013]
Names used in Trametes pubescens: the enzyme belongs to the family of blue oxidases [Shleev 2007]

Protein in Perenniporia tephropora: studied in [Ben Younes 2007]
Substrates and products in Perenniporia tephropora: 2,2'-azino-bis(3-ethylbenzothiazoline-6-sulfonic acid) + O2 -> ? + H2O [Ben Younes 2007]; 2,6-dimethoxyphenol + O2 -> ? + H2O [Ben Younes 2007]; 3,4-dihydroxyphenylacetate + O2 -> ? + H2O [Ben Younes 2007]; caffeate + O2 -> ? + H2O [Ben Younes 2007]; catechol + O2 -> ? + H2O [Ben Younes 2007]; ferulate + O2 -> ? + H2O [Ben Younes 2007]; gallate + O2 -> ? + H2O [Ben Younes 2007]; guaiacol + O2 -> ? + H2O [Ben Younes 2007]; the crude enzyme as well as the purified laccase is able to decolourize dyes from the textile industries, including remazol brilliant blue R, neolane blue and neolane pink [Ben Younes 2007]; protocatechuate + O2 -> ? + H2O [Ben Younes 2007]; pyrogallol + O2 -> ? + H2O [Ben Younes 2007]; syringate + O2 -> ? + H2O [Ben Younes 2007]; vanillate + O2 -> ? + H2O [Ben Younes 2007]; vanillin + O2 -> ? + H2O [Ben Younes 2007]
Metals and ions in Perenniporia tephropora: Cu2+ (activates) [Ben Younes 2007]; Li+ (activates) [Ben Younes 2007]
Inhibitors (-) in Perenniporia tephropora: Al3+ (100 mM, 92% inhibition) [Ben Younes 2007]; Ca2+ (100 mM, 43% inhibition) [Ben Younes 2007]; Cd2+ (100 mM, 92% inhibition) [Ben Younes 2007]; Co2+ (100 mM, 51% inhibition) [Ben Younes 2007]; EDTA (0.1 mM, complete inhibition) [Ben Younes 2007]; L-cysteine (5 mM, complete inhibition) [Ben Younes 2007]; Mg2+ (100 mM, 33% inhibition) [Ben Younes 2007]; Mn2+ (100 mM, 44% inhibition) [Ben Younes 2007]; Mo2+ (100 mM, 82% inhibition) [Ben Younes 2007]; no inhibition: SDS, NaBr [Ben Younes 2007]; NaN3 (0.1 mM, complete inhibition) [Ben Younes 2007]; Ni2+ (100 mM, 52% inhibition) [Ben Younes 2007]; p-coumarate (0.1 mM, complete inhibition) [Ben Younes 2007]
KM in Perenniporia tephropora: 0.4 mM for 2,2'-azino-di(3-ethyl-benzthiazoline-6-sulfonate) [Ben Younes 2007]; 7.3 mM for 2,6-dimethoxyphenol [Ben Younes 2007]
Specific activity in Perenniporia tephropora: 181 µmol/min/mg [Ben Younes 2007]
Localisation in Perenniporia tephropora: extracellular [Ben Younes 2007]
Source tissue in Perenniporia tephropora: culture condition (malt extract is the carbon source which yields the highest laccase production, with a maximum of laccase production reached after 9 days of cultivation. The nitrogen source soya peptone yields the highest laccase production) [Ben Younes 2007]
Subunits in Perenniporia tephropora: monomer (1 * 63000, SDS-PAGE) [Ben Younes 2007]
Molecular weight in Perenniporia tephropora: 63000 Da (1 * 63000, SDS-PAGE) [Ben Younes 2007]; 65000 Da (gel filtration) [Ben Younes 2007]
pH optimum in Perenniporia tephropora: 4 (substrate: 2,6-dimethoxyphenol) [Ben Younes 2007]; 5 (substrate: 2,2'-azino-di(3-ethyl-benzthiazoline-6-sulfonate)) [Ben Younes 2007]
pI in Perenniporia tephropora: 3.3 (isoelectric focusing) [Ben Younes 2007]
pH stability in Perenniporia tephropora: 8 (more stable at alkaline values of pH (8.0) than at acidic values) [Ben Younes 2007]
Thermal stability in Perenniporia tephropora: 50 °C (inactivated rapidly above) [Ben Younes 2007]; 70 °C (2 h, complete inactivation) [Ben Younes 2007]
Stability in Perenniporia tephropora: laccase is stable in the presence of some metal ions such as Cu2+, Co2+, Ca2+, Cd2+, Mg2+, Mn2+, Mo2+, Ni2+, Li+ and Al3+ [Ben Younes 2007]
Application in Perenniporia tephropora: environmental protection (the stability of this laccase against metal ions makes the enzyme an efficient agent in the treatment of wastewater containing heavy metals) [Ben Younes 2007]

Protein in Lentinus brumalis: pblac1 (A3F8Z8) [Nakade 2010]
Substrates and products in Lentinus brumalis: 2,2'-azino-bis(3-ethylbenzthiazoline-6-sulfonic acid) + O2 -> ? [Nakade 2010]; 2,6-dimethoxyphenol + O2 -> ? [Nakade 2010]; 3,4-dihydroxy L-phenylalanine + O2 -> ? [Nakade 2010]; 4-phenylenediamine + O2 -> ? [Nakade 2010]; catechol + O2 -> ? [Nakade 2010]; ferulic acid + O2 -> ? [Nakade 2010]; guaiacol + O2 -> ? [Nakade 2010]; Lac1 does not oxidize L-tyrosine [Nakade 2010]; Lac1 decolorizes 0.02% (v/v) Remazol Brilliant Blue R and Bromophenol Blue more than 90% in 100 min. Lac1 completely decolorizes 0.002% (v/v) in 100 min. Reactive Orange 16 and Poly R-478 are not decolorized by Lac1 alone. In addition, Lac1 decolorized a wide range of substrates, such as the carcinogen, Poly R-478, in the presence of violuric acid as mediator [Nakade 2010]; pyrogallol + O2 -> ? [Nakade 2010]
Metals and ions in Lentinus brumalis: Cu2+ (138% activity at 10 mM) [Nakade 2010]
Inhibitors (-) in Lentinus brumalis: 4-coumaric acid (32.5% residual activity at 1 mM) [Nakade 2010]; Ca2+ (89.8% residual activity at 1 mM) [Nakade 2010]; Cd2+ (88.0% residual activity at 1 mM) [Nakade 2010]; Co2+ (75.3% residual activity at 01 mM) [Nakade 2010]; dithiothreitol (completely inhibited by 1.0 mM dithiothreitol) [Nakade 2010]; EDTA (50% residual activity at 10 mM) [Nakade 2010]; K+ (65.1% residual activity at 10 mM) [Nakade 2010]; kojic acid (27.7% residual activity at 1 mM) [Nakade 2010]; L-cysteine (completely inhibited by 1.0 mM L-cysteine) [Nakade 2010]; Mg2+ (68.8% residual activity at 10 mM) [Nakade 2010]; Mn2+ (82.3% residual activity at 10 mM) [Nakade 2010]; Na+ (56.6% residual activity at 10 mM) [Nakade 2010]; NaN3 (8.9% residual activity at 1 mM) [Nakade 2010]; Sn2+ (4.6% residual activity at 1 mM) [Nakade 2010]; tropolone (9.7% residual activity at 1 mM) [Nakade 2010]; Zn2+ (65.7% residual activity at 1 mM) [Nakade 2010]
KM in Lentinus brumalis: 0.02 mM for 2,2'-azino-bis(3-ethylbenzthiazoline-6-sulfonic acid) (in McIlvaine buffer (pH 4.0), at 30°C) [Nakade 2010]; 0.07 mM for 2,6-dimethoxyphenol (in McIlvaine buffer (pH 4.0), at 30°C) [Nakade 2010]; 0.12 mM for ferulic acid (in McIlvaine buffer (pH 5.0), at 30°C) [Nakade 2010]; 0.27 mM for 4-phenylenediamine (in McIlvaine buffer (pH 5.0), at 30°C) [Nakade 2010]; 0.56 mM for pyrogallol (in McIlvaine buffer (pH 4.0), at 30°C) [Nakade 2010]; 0.66 mM for 3,4-dihydroxy L-phenylalanine (in McIlvaine buffer (pH 4.0), at 30°C) [Nakade 2010]; 8.06 mM for catechol (in McIlvaine buffer (pH 4.0), at 30°C) [Nakade 2010]; 10.7 mM for guaiacol (in McIlvaine buffer (pH 4.0), at 30°C) [Nakade 2010]
Source tissue in Lentinus brumalis: mycelium [Nakade 2010]
Molecular weight in Lentinus brumalis: 63400 Da (estimated from SDS-PAGE) [Nakade 2010]
pH optimum in Lentinus brumalis: 4 [Nakade 2010]
pH range in Lentinus brumalis: 3-6 [Nakade 2010]
Temperature optimum in Lentinus brumalis: 40 °C (at pH. 4.0) [Nakade 2010]
Temperature range in Lentinus brumalis: 20-60 °C [Nakade 2010]
Thermal stability in Lentinus brumalis: 50-80 °C (the Lac activity of Lac1 remains 80% after incubation at 50°C for 30 min. However, incubated at 60°C, the remaining activity declines in less than 80%. The enzyme is inactive at 70-80°C) [Nakade 2010]
Purification in Lentinus brumalis: ammonium sulfate precipitation and Sepharose Q column chromatography [Nakade 2010]
Names used in Lentinus brumalis: LAC1 [Nakade 2010]; p-benzenediol:dioxygen oxidoreductase [Nakade 2010]

Protein in Podospora anserina: studied in [Durrens 1981, Molitoris 1975, Molitoris 1970, Durand 2013]
Substrates and products in Podospora anserina: ascorbate + O2 -> ? [Molitoris 1970]; brenzcatechin + O2 -> ? + H2O [Molitoris 1970]; dopa + O2 -> ? [Molitoris 1970]; ferrocyanide + O2 -> ? [Molitoris 1970]; 2,2'-azino-bis(3-ethylbenzthiazoline-6-sulfonic acid) + O2 -> ? [Durand 2013]; syringaldazine + O2 -> ? [Durand 2013]
Metals and ions in Podospora anserina: copper (16 gatom per mol, laccase I, 4 gatom per mol, laccases II, III, study of copper centers) [Molitoris 1975]; copper (18 gatom per mol) [Molitoris 1970]; Cu2+ (the enzyme contains four copper ions per enzyme molecule) [Durand 2013]
Inhibitors (-) in Podospora anserina: azide (reversible) [Molitoris 1970]
KM in Podospora anserina: 0.192 mM for ascorbic acid [Molitoris 1970]; 1.03 mM for ferrocyanide [Molitoris 1970]; 2.27 mM for brenzcatechin [Molitoris 1970]; 3.3 mM for Dopa [Molitoris 1970]; 0.0109 mM for syringaldazine (pH 6.2, 37°C) [Durand 2013]; 0.307 mM for 2,2'-azino-bis(3-ethylbenzthiazoline-6-sulfonic acid) (pH 3.2, 37°C) [Durand 2013]
kcat in Podospora anserina: 1.29 s-1 for syringaldazine (pH 6.2, 37°C) [Durand 2013]; 1372 s-1 for 2,2'-azino-bis(3-ethylbenzthiazoline-6-sulfonic acid) (pH 3.2, 37°C) [Durand 2013]
Specific activity in Podospora anserina: 644 µmol/min/mg (purified recombinant enzyme truncation mutant, pH 3.2, 37°C) [Durand 2013]
Source tissue in Podospora anserina: mycelium [Molitoris 1975, Molitoris 1970]
Post-translational modification in Podospora anserina: glycoprotein (sugar content 23%) [Molitoris 1970]
Variants in Podospora anserina: generation of a truncation mutant lacking the first 31 amino acid residues, the mutant protein displays a better thermostability, with a half life of over 400 min at 37°C, is less sensitive to chloride and more stable at pH 7.0 compared to the wild--type enzyme [Durand 2013]
Subunits in Podospora anserina: oligomer (x * 80000, SDS-PAGE, laccase I, interconversion of laccases I, III, IV) [Durrens 1981]; x * 62700, about, full-length enzyme, sequence calculation, x * 64200, about, truncated enzyme mutant, sequence calculation, x * 73000, about, mass spectrometry, x * 79600, SDS-PAGE [Durand 2013]
Molecular weight in Podospora anserina: 80000 Da (laccase IV, disc gel electrophoresis) [Durrens 1981]; 383000-390000 Da (laccase I, disc gel electrophoresis, interconversion of laccases I, III, IV) [Durrens 1981]; 383000-390000 Da (sedimentation and diffusion constants, sedimentation equilibrium centrifugation) [Molitoris 1970]; 62700 Da (x * 62700, about, full-length enzyme, sequence calculation, x * 64200, about, truncated enzyme mutant, sequence calculation, x * 73000, about, mass spectrometry, x * 79600, SDS-PAGE) [Durand 2013]; 64200 Da (x * 62700, about, full-length enzyme, sequence calculation, x * 64200, about, truncated enzyme mutant, sequence calculation, x * 73000, about, mass spectrometry, x * 79600, SDS-PAGE) [Durand 2013]; 73000 Da (x * 62700, about, full-length enzyme, sequence calculation, x * 64200, about, truncated enzyme mutant, sequence calculation, x * 73000, about, mass spectrometry, x * 79600, SDS-PAGE) [Durand 2013]; 79600 Da (x * 62700, about, full-length enzyme, sequence calculation, x * 64200, about, truncated enzyme mutant, sequence calculation, x * 73000, about, mass spectrometry, x * 79600, SDS-PAGE) [Durand 2013]
pH optimum in Podospora anserina: 5.5 (substrate dopa, has two optima: pH 5.5 and 7.5) [Molitoris 1970]; 7.5 (substrate dopa, has two optima: pH 5.5 and 7.5) [Molitoris 1970]; 3.2 (assay at, with substrate 2,2'-azino-bis(3-ethylbenzthiazoline-6-sulfonic acid)) [Durand 2013]; 6.2 (assay at, with substrate syringaldazine) [Durand 2013]
Temperature optimum in Podospora anserina: 55 °C (with substrate 2,2'-azino-bis(3-ethylbenzthiazoline-6-sulfonic acid)) [Durand 2013]
Temperature range in Podospora anserina: 25-60 °C (activityy range) [Durand 2013]
pI in Podospora anserina: 5.48 (truncated enzyme mutant, sequence calculation) [Durand 2013]; 5.64 (full-length enzyme, sequence calculation) [Durand 2013]
Storage in Podospora anserina: -20°C, 0.1 M phosphate buffer, pH 5 [Molitoris 1970]
Cloning in Podospora anserina: overexpression of a truncated enzyme mutant, lacking the first 31 amino acids, in Pichia pastoris strain GS115 [Durand 2013]
Purification in Podospora anserina: laccase I-II [Molitoris 1975]; laccase I [Molitoris 1970]; recombinant enzyme from Pichia pastoris strain GS115 5fold by hydrophobic interaction chromatography [Durand 2013]

Protein in Chaetomiaceae: fungus isolated from soil, growth in presence of caffeic acid [Saito 2003]
Substrates and products in Chaetomiaceae: 2,2'-azinobis(3-ethylbenzothiazoline-6-sulfonic acid) + O2 -> ? + H2O [Saito 2003]; 2,6-dimethoxyphenol + O2 -> ? + H2O [Saito 2003]; 4-hydroxyindole + O2 -> ? + H2O [Saito 2003]; catechol + O2 -> ? + H2O [Saito 2003]; guaiacol + O2 -> ? + H2O [Saito 2003]; hydroquinone + O2 -> ? + H2O [Saito 2003]; N,N-dimethyl-1,4-phenylenediamine + O2 -> ? + H2O [Saito 2003]; pyrogallol + O2 -> ? + H2O [Saito 2003]; syringaldazine + O2 -> ? [Saito 2003]
Metals and ions in Chaetomiaceae: copper (4 atoms per protein molecule, a type I CuII, a type II CuII and a type III binuclear CuII) [Saito 2003]
Inhibitors (-) in Chaetomiaceae: dithiothreitol [Saito 2003]; kojic acid [Saito 2003]; L-cysteine [Saito 2003]; p-coumaric acid [Saito 2003]; thioglycolic acid [Saito 2003]
KM in Chaetomiaceae: 0.009 mM for syringaldazine (pH 7.0, 30°C) [Saito 2003]; 0.012 mM for 2,6-dimethoxyphenol (pH 7.0, 30°C) [Saito 2003]; 0.016 mM for guaiacol (pH 7.0, 30°C) [Saito 2003]; 0.023 mM for pyrogallol (pH 7.0, 30°C) [Saito 2003]; 0.123 mM for hydroquinone (pH 7.0, 30°C) [Saito 2003]; 0.212 mM for N,N-dimethyl-1,4-phenylenediamine (pH 7.0, 30°C) [Saito 2003]; 0.223 mM for 4-hydroxyindole (pH 7.0, 30°C) [Saito 2003]; 0.652 mM for 2,2'-azinobis(3-ethylbenzothiazoline-6-sulfonic acid) (pH 7.0, 30°C) [Saito 2003]; 1.05 mM for catechol (pH 7.0, 30°C) [Saito 2003]
kcat in Chaetomiaceae: 3-6 s-1 for guaiacol (pH 7.0, 30°C) [Saito 2003]; 4 s-1 for syringaldazine (pH 7.0, 30°C) [Saito 2003]; 10 s-1 for pyrogallol (pH 7.0, 30°C) [Saito 2003]; 18 s-1 for N,N-dimethyl-1,4-phenylenediamine (pH 7.0, 30°C) [Saito 2003]; 26 s-1 for 2,2'-azinobis(3-ethylbenzothiazoline-6-sulfonic acid) (pH 7.0, 30°C) [Saito 2003]; 34 s-1 for 2,6-dimethoxyphenol (pH 7.0, 30°C) [Saito 2003]; 46 s-1 for catechol (pH 7.0, 30°C) [Saito 2003]; 55 s-1 for hydroquinone (pH 7.0, 30°C) [Saito 2003]; 128 s-1 for 4-hydroxyindole (pH 7.0, 30°C) [Saito 2003]
Source tissue in Chaetomiaceae: culture supernatant [Saito 2003]
Subunits in Chaetomiaceae: monomer (1 * 73000, SDS-PAGE) [Saito 2003]
Molecular weight in Chaetomiaceae: 73000 Da (1 * 73000, SDS-PAGE) [Saito 2003]; 80000 Da (gel filtration) [Saito 2003]
pH optimum in Chaetomiaceae: 7 [Saito 2003]
Temperature optimum in Chaetomiaceae: 42 °C [Saito 2003]
pI in Chaetomiaceae: 3.5 (isoelectric focusing) [Saito 2003]
Thermal stability in Chaetomiaceae: 4 °C (stable up to 12 days) [Saito 2003]; 25 °C (150h, 50% residaul activity) [Saito 2003]; 40 °C (20h, 50% residual activity) [Saito 2003]
Application in Chaetomiaceae: degradation (use of enzyme in biodegradation of endocrine-disrupting chemicals such as bisphenol A and nonylphenol) [Saito 2003]

References:
[Durrens 1981] Durrens, P. The phenoloxidases of the ascomycete Podospora anserina: The three forms of the major laccase activity (1981), Arch. Microbiol., 130, 121-124.
[Molitoris 1975] Molitoris, H.P.; Reinhammer, B. The phenoloxidases of the ascomycete Podospora anserina. XI. The state of copper of laccases I, II and III (1975), Biochim. Biophys. Acta, 386, 493-502.
[Molitoris 1970] Molitoris, H.P.; Esser, K. The phenoloxidases of the ascomycete Podospora anserina. V. Properties of laccase I after further purification (1970), Arch. Mikrobiol., 72, 267-296.
[Galhaup 2002] Galhaup, C.; Goller, S.; Peterbauer, C.K.; Strauss, J.; Haltrich, D. Characterization of the major laccase isoenzyme from Trametes pubescens and regulation of its synthesis by metal ions (2002), Microbiology, 148, 2159-2169.
[Sigoillot 2004] Sigoillot, C.; Record, E.; Belle, V.; Robert, J.L.; Levasseur, A.; Punt, P.J.; van den Hondel, C.A.M.J.J.; Fournel, A.; Sigoillot, J.C.; Asther, M. Natural and recombinant fungal laccases for paper pulp bleaching (2004), Appl. Microbiol. Biotechnol., 64, 346-352.
[Saito 2003] Saito, T.; Hong, P.; Kato, K.; Okazaki, M.; Inagaki, H.; Maeda, S.; Yokogawa, Y. Purification and characterization of an extracellular laccase of a fungus (family Chaetomiaceae) isolated from soil (2003), Enzyme Microb. Technol., 33, 520-526.
[Shleev 2007] Shleev, S.; Nikitina, O.; Christenson, A.; Reimann, C.T.; Yaropolov, A.I.; Ruzgas, T.; Gorton, L. Characterization of two new multiforms of Trametes pubescens laccase (2007), Bioorg. Chem., 35, 35-49.
[Ben Younes 2007] Ben Younes, S.; Mechichi, T.; Sayadi, S. Purification and characterization of the laccase secreted by the white rot fungus Perenniporia tephropora and its role in the decolourization of synthetic dyes (2007), J. Appl. Microbiol., 102, 1033-1042.
[Niladevi 2008] Niladevi, K.; Jacob, N.; Prema, P. Evidence for a halotolerant-alkaline laccase in Streptomyces psammoticus: Purification and characterization (2008), Process Biochem., 43, 654-660.
[Nakade 2010] Nakade, K.; Nakagawa, Y.; Yano, A.; Sato, T.; Sakamoto, Y. Characterization of an extracellular laccase, PbLac1, purified from Polyporus brumalis (2010), Fungal Biol., 114, 609-618.
[Camarero 2012] Camarero, S.; Pardo, I.; Canas, A.I.; Molina, P.; Record, E.; Martinez, A.T.; Martinez, M.J.; Alcalde, M. Engineering platforms for directed evolution of Laccase from Pycnoporus cinnabarinus (2012), Appl. Environ. Microbiol., 78, 1370-1384.
[Si 2013] Si, J.; Peng, F.; Cui, B. Purification, biochemical characterization and dye decolorization capacity of an alkali-resistant and metal-tolerant laccase from Trametes pubescens (2013), Biores. Technol., 128, 49-57.
[Durand 2013] Durand, F.; Gounel, S.; Mano, N. Purification and characterization of a new laccase from the filamentous fungus Podospora anserina (2013), Protein Expr. Purif., 88, 61-66.
[BRENDA reference 763986] BRENDA reference 763986 
[Guan 2018] Guan, Z.B.; Luo, Q.; Wang, H.R.; Chen, Y.; Liao, X.R. Bacterial laccases promising biological green tools for industrial applications (2018), Cell. Mol. Life Sci., 75, 3569-3592 .